Regulation of intrinsic cancer metabolism by obesity-associated growth factors
Obesity and Cancer Metabolism: A Perspective on Interacting Tumor–Intrinsic and Extrinsic Factors. Steven S. Doerstling, et al. Front Oncol. 2017;7:216. PMC5604081, F1

Regulation of intrinsic cancer metabolism by obesity-associated growth factors. Insulin and insulin-like growth factor 1 (IGF-1) activate the phosphatidylinositol 3-kinase (PI3K) pathway, which in turn upregulates glycolysis and subsidiary metabolic pathways to generate energy and fulfill the biosynthetic needs of proliferation. IGFBPs, IGF-binding proteins; IR, insulin receptor; IGF-1R, IGF-1 receptor; AMPK, AMP-activated protein kinase; TSC2, tuberous sclerosis 2; FOXO3a, forkhead box O3a; Myc, c-Myc; mTOR, mammalian target of rapamycin; HIF-1α, hypoxia-inducible factor 1-alpha; 4E-BP1, eukaryotic translation initiation factor 4E-binding protein 1; S6K1, ribosomal protein S6 kinase beta-1; SREBP, sterol regulatory element-binding protein; HK2, hexokinase 2; PFKFB3, 6-phosphofructo-2-kinase/fructose-2,6-bisphosphatase 3; PFK1, phosphofructokinase-1; PEP, phosphoenolpyruvate; PKM2, pyruvate kinase M2; PDK, pyruvate dehydrogenase kinase; PDH, pyruvate dehydrogenase; CS, citrate synthase; OAA, oxaloacetate; G6PD, glucose-6-phosphate dehydrogenase; GSR, glutathione reductase; GSX, glutathione peroxidase; LDHA, lactate dehydrogenase A; ECM, extracellular matrix; ACLY, ATP citrate lyase; ACC, acetyl-CoA carboxylase; FAS, fatty acid synthase; DCA, dichloroacetate. Intervention approaches are shown in orange.

Automatic matches of the figure's words to Homo sapiens gene names (unchecked): IGF1, IGF1R, MTOR, HK2, MYC, G6PD, PFKFB3, GSR, LDHA, CS, ACLY, FAS
